MNXR162969: Transport of ThrAsntyr, Extracellular

Reaction: PMF [side 1] + Threonyl-Asparaginyl-Tyrosine [side 1] = PMF [side 2] + Threonyl-Asparaginyl-Tyrosine [side 2]
Mass and charge balanced. Transport between compartments.
Compounds:
- PMF (MNXM01; mnx:PMF), H, charge 1, SMILES [H+]
- Threonyl-Asparaginyl-Tyrosine (MNXM744908; biggM:thrasntyr), C17H24N4O7, charge 0, SMILES C[C@@H](O)[C@@H](N)C(=O)N[C@@H](CC(N)=O)C(=O)N[C@H](CC1=CC=C(O)C=C1)C(=O)O

The same reaction in each source database:
- BiGG THRASNTYRt (Transport of ThrAsntyr, Extracellular): H+ [cytosol] + Threonyl-Asparaginyl-Tyrosine [cytosol] = H+ [extracellular] + Threonyl-Asparaginyl-Tyrosine [extracellular]
- VMH THRASNTYRt: h [extracellular] + Threonyl-Asparaginyl-Tyrosine [extracellular] => h [cytosol] + Threonyl-Asparaginyl-Tyrosine [cytosol]
